EVPLL (Homo sapiens): relations recorded in Comparative Toxicogenomics Database

EVPLL is affected by 17beta-estradiol [PMID 22574217, 31614463]; Nicotine [PMID 23825647]; benzo[a]pyrene [PMID 27901495, 32234424]; bisphenol A [PMID 32028606]; cadmium dichloride [PMID 26472689]; gold molecular entity [PMID 34973136]; methylisothiazolinone [PMID 31629900]; paracetamol [PMID 29067470].